Minerals
Homo sapiens, Comparative Toxicogenomics Database, MeSH D008903

Minerals results in increased expression of mRNA:
- CXCL8, HMOX1, IL1A, IL1B, PTGS2 (PMID 35189914)

Minerals results in increased secretion of protein:
- CXCL8, IL1B (PMID 35189914)

Interactions in context:
- 2-methyl-2H-pyrazole-3-carboxylic acid (2-methyl-4-o-tolylazophenyl)amide inhibits the reaction [Vehicle Emissions promotes the reaction [Minerals results in increased secretion of CXCL8 protein]] (PMID 35189914)
- [Vehicle Emissions co-treated with Minerals] results in increased expression of CXCL8 mRNA (PMID 35189914)
- Vehicle Emissions promotes the reaction [Minerals results in increased expression of CXCL8 mRNA] (PMID 35189914)
- Vehicle Emissions promotes the reaction [Minerals results in increased secretion of CXCL8 protein] (PMID 35189914)
- [Vehicle Emissions co-treated with Minerals] results in increased expression of CYP1A1 mRNA (PMID 35189914)
- [Vehicle Emissions co-treated with Minerals] results in increased expression of CYP1B1 mRNA (PMID 35189914)
- Vehicle Emissions promotes the reaction [Minerals results in increased expression of HMOX1 mRNA] (PMID 35189914)
- Vehicle Emissions promotes the reaction [Minerals results in increased expression of IL1A mRNA] (PMID 35189914)
- 2-methyl-2H-pyrazole-3-carboxylic acid (2-methyl-4-o-tolylazophenyl)amide inhibits the reaction [Vehicle Emissions promotes the reaction [Minerals results in increased secretion of IL1B protein]] (PMID 35189914)
- Vehicle Emissions promotes the reaction [Minerals results in increased expression of IL1B mRNA] (PMID 35189914)
- Vehicle Emissions promotes the reaction [Minerals results in increased secretion of IL1B protein] (PMID 35189914)
- Vehicle Emissions promotes the reaction [Minerals results in increased expression of PTGS2 mRNA] (PMID 35189914)

Effects on cell and tissue processes:
- Minerals results in decreased cellular metabolic process, in Bronchi, Epithelial Cells, Cell Line, Transformed (PMID 35189914)
- [Vehicle Emissions co-treated with Minerals] results in decreased cellular metabolic process, in Bronchi, Epithelial Cells, Cell Line, Transformed (PMID 35189914)
